Inflammation-Mediated Angiogenesis in Ischemic Stroke
Inflammation-Mediated Angiogenesis in Ischemic Stroke. Hua Zhu, et al. Front Cell Neurosci. 2021;15:652647. PMC8096981, F2

The molecular mechanism of angiogenesis mediated by the PI3K/AKT pathway. PI3K signaling is activated by the endothelial growth factor receptor (EGFR), fibroblast growth factor receptor (FGFR), IL-6R, and Ang/Tie2 signaling molecules, leading to AKT activation. Activated AKT promotes the expression of Bad, which inhibits Bcl-CL/Bcl-2, thereby promoting the survival of pro-angiogenic cells. The mechanistic target of rapamycin (mTOR) is also activated by AKT and increases the level of HIF-1α, which can directly increase the expression of vascular endothelial growth factor (VEGF) or bind to HIF-1β in hypoxia conditions and transfer to the nucleus to promote the expressions of erythropoietin (EPO) and VEGF. Meanwhile, endothelial nitric oxide synthase (eNOS) activated by AKT promotes the production of NO, which protects vascular tone permeability. These potential mechanisms contribute to angiogenesis through the PI3K/AKT pathway.

Candidate Homo sapiens genes, from OCR of the figure and alias matching: EGFR, PDK1, PTEN, BAD, EPO
